Protein: TBL1XR1 (TBL1X/Y related 1)
Organism: Homo sapiens
Source: PhosphoSitePlus regulatory sites
Protein type: Nuclear receptor co-regulator; Transcription, coactivator/corepressor
UniProt: Q9BZK7

Modified sites with a known effect (5):
- S123 phosphorylation: AAASQQGsAKNGENT | function: protein degradation | process: transcription, induced | PMID 18374649
- S199 phosphorylation: TARIWNLsENSTSGS | process: transcription, induced | PMID 18374649
- T203 phosphorylation: WNLSENStSGSTQLV | process: transcription, induced | PMID 18374649
- S204 phosphorylation: NLSENSTsGSTQLVL | process: transcription, induced | PMID 18374649
- K497 sumoylation: CWNAAGDkVGASASD | function: acetylation; molecular association, regulation | process: carcinogenesis, induced; cell growth, induced; transcription, induced; signaling pathway regulation | protein binding: TCF4 (induced); SMRT (disrupted); N-CoR1 (disrupted); HDAC3 (disrupted); CTNNB1 (induced) | other binding: DNA (induced) | note: TCF4 was bound to TBL1X but not TBL1XR1, sumoylation enhances the recruitment to Wnt target gene promoters, activates Wnt signaling pathway ; induces histone acetylation | PMID 21777810; 27129164
